# CDC25A (cell division cycle 25A)

Organism: Homo sapiens
Source: DEPOD

Protein substrates and sites (8):
- CDK1 (cyclin dependent kinase 1): Thr-14, Tyr-15 KIGEGtYGVVY, IGEGTyGVVYK (in vitro and in vivo); PMID 1825803, 1913817, 1828290, 8617791
- CDK2 (cyclin dependent kinase 2): Thr-14, Tyr-15 KIGEGtYGVVY, IGEGTyGVVYK (in vitro and in vivo); PMID 8617791, 1396589, 10454565
- CDK4 (cyclin dependent kinase 4): (in vitro); PMID 10454565, 11585757
- CUX1 (cut like homeobox 1): (in vivo); PMID 9707427
- EGFR (epidermal growth factor receptor): (in vitro and in vivo); PMID 11912208
- MAPK1 (mitogen-activated protein kinase 1): (in vitro and in vivo); PMID 15672448
- MAPK3 (mitogen-activated protein kinase 3): (in vitro and in vivo); PMID 15672448
- RAF1 (Raf-1 proto-oncogene, serine/threonine kinase): (in vivo); PMID 10373531
